A KEGG ortholog group

## Functional classification
KEGG Orthology (KO) > Brite Hierarchies > Protein families: metabolism > Cytochrome P450
Cytochrome P450 > Cytochrome P450, plant type > CYP71 family

Name of this ortholog: cytochrome P450 family 71 subfamily D353
KEGG ortholog K23807
Symbol: CYP71D353

## References
Krokida A et al. A metabolic gene cluster in Lotus japonicus discloses novel enzyme functions and products in triterpene biosynthesis. New Phytol 200:675-90 (2013) PMID:23909862
